De novo Transcriptome Assembly and the Putative Biosynthetic Pathway of Steroidal Sapogenins of Dioscorea composita
De novo Transcriptome Assembly and the Putative Biosynthetic Pathway of Steroidal Sapogenins of Dioscorea composita . Xia Wang, et al. PLoS One. 2015;10(4):e0124560. PMC4393236, F4

Key: atoB: acetyl-CoA C-acetyltransferase, HMGS: hydroxymethylglutaryl-CoA synthase, HMGR: 3-hydroxy-3-methylglutaryl-CoA reductase, MK: mevalonate kinase, PMK: phosephomevalonate kinase, MVD: diphosphomevalonate decarboxylase, DXS: 1-deoxy-D-xylulose-5-phosphate synthase, DXR: 1-deoxy-D-xylulose-5-phosphate reductoisomerase, CMC: 2-C-methyl-D-erythritol 4-phosphate cytidylyltransferase, CMK: 4-diphosphocytidyl-2-C-methyl-D-erythritol kinase, MCS: 2-C-methyl-D-erythritol 2,4-cyclodiphosphate synthase, HMED: 4-Hydroxy-3-methy-2-butenyl-diphosphate synthase, HDR: 1-Hydroxy-2-methy-2-butenyl-4-diphosphate reductase, IDI: isopentenyl diphosphate isomerase, GPPS: geranyl diphosphate synthase, FPPS: farnesyl diphosphate synthase, FNTA: protein farnesyltransferase, FACE2: prenyl protein peptidase, STE24: endopeptidase, FOLK: farnesol kinase, FLDH: farnesol dehydrogenase, PCME: prenylcysteine alpha-carboxyl methylesterase, ICMT: protein-S-isoprenylcysteine O-methyltransferase, PCYOX1: prenylcysteine oxidase, SQS: squalene synthase, SQLE: squalene monooxygenase, CAS: cycloartenol synthase.

Candidate Homo sapiens genes, from OCR of the figure and alias matching: GATA3, PCYOX1, FNTA, PMVK, MVD, ICMT, SQLE, ZMPSTE24, RCE1
